Automatic matches of the figure's words to Homo sapiens gene names (unchecked): RET, VHL, NF1, BRAF, TMEM127, MAX, MYC

Caption: Simplified overview of commonly mutated oncogenes, tumor suppressors, and pathways in endocrine cancer. In the mitogen-activated protein kinase (MAPK) pathway (right center), extracellular ligands activate receptor kinases such as RET, VEGFR, PDGFR, and others, initiating the RAS/RAF/MEK/ERK signaling cascade, resulting in gene transcription and proliferation. Activating mutations in these proteins lead to constitutive signaling. In the phosphatidylinositol 3-kinase (PI3K) cascade (right side), receptor activation causes activation of Akt, also affecting cellular survival and regulating apoptosis. Mammalian target of rapamycin (mTOR) signaling promotes survival and is stimulated by Akt and repressed by TMEM127. In neurofibromatosis type 1, loss of NF1 function prevents termination of RAS signaling. In von Hippel-Lindau syndrome, VHL (left top) targets hypoxia-inducible factor proteins for ubiquitination (Ub) and proteasomal degradation. When HIF persists due to mutated VHL, continuous activation of hypoxia genes leads to angiogenesis and tumor development. In the mitochondrion (left side), defects in subunits of complex II, SDHA, B, C, D, and assembly factor 2 (AF2), impair electron transport and induce a pseudo-hypoxic state. MAX (in nucleus) interacts with MYC and other transcription factors to repress cell growth and loss of function allows proliferation. S: succinate, F: fumarate, OH-P: hydroxy-proline residue, PIP2,3: Phosphatidylinositol bis- or tris-phosphate. Adapted from Fishbein L, Nathanson KL. Pheochromocytoma and paraganglioma: understanding the complexities of the genetic background. Cancer Genet. 2012;205:1; with permission.
Paper: Translational Research in Endocrine Surgery. Scott K. Sherman, et al. Surg Oncol Clin N Am. ;22(4):857-884. PMC3794713, Figure 1
Pathway figure: Simplified overview of commonly mutated oncogenes, tumor suppressors, and pathways in endocrine cancer
